Organism: Homo sapiens

Regulation collected from pathway and interaction resources:
- FN1 (Fibronectin) activates [this gene product] [CellTalkDB, EMBRACE, Fantom5, HPMR, HPRD, Ramilowski2015, STRING, Wang, connectomeDB2020, iTALK; PMID 7626807, 7559467, 756]
- CSK (Tyrosine-protein kinase CSK) activates [this gene product] [Adhesome; PMID 10592173]
- NPNT (Nephronectin) activates [this gene product] [CellTalkDB, EMBRACE, Fantom5, HPMR, HPRD, Ramilowski2015, STRING, Wang, connectomeDB2020, iTALK; PMID 11470831]
- VTN (Vitronectin) activates [this gene product] [CellTalkDB, EMBRACE, Fantom5, HPRD, Ramilowski2015, STRING, Wang, connectomeDB2020, iTALK; PMID 7559467]
- Signalling regulators without a cited paper, each inhibits [this gene product]: CBL [Wang]
- Signalling regulators without a cited paper, each activates [this gene product]: CHAD, COL11A1, COL11A2, COL1A1, COL1A2, COL2A1, COL3A1, COL4A1, COL4A2, COL4A4, COL4A6, COL5A1, COL5A2, COL5A3, COL6A1, COL6A2, COL6A3, COL6A6, COMP, IBSP, LAMA1, LAMA2, LAMA3, LAMA4, LAMA5, LAMB1, LAMB2, LAMB3, LAMB4, LAMC1, LAMC2, LAMC3, RELN, SPP1, THBS1, THBS2, THBS3, THBS4, TNN, TNR, TNXB, VWF [Wang]; TNC [CellTalkDB, EMBRACE, Fantom5, STRING, Wang, iTALK]
- MYOCD (Myocardin) induces transcription of [this gene product] [NTNU.Curated; PMID 23142384]
- SRF (Serum response factor) induces transcription of [this gene product] [ExTRI, NTNU.Curated; PMID 23142384]
- Binding partners, no direction known: ITGB1 [Adhesome, BioGRID, HPRD, Wang; PMID 11668187, 7559467, 7768999]

Intercellular roles and location: adhesion, cell surface, extracellular, intracellular, matrix adhesion, plasma membrane, plasma membrane transmembrane, receptor, transmembrane, transmembrane predicted

Target: ITGA8
Identifier: P53708
Protein name: Integrin alpha-8